Pathway figure: Overview of the CO2 fixation pathway and predicted enzymes for mannitol metabolism in E
Paper: Gas-Chromatography Mass-Spectrometry (GC-MS) Based Metabolite Profiling Reveals Mannitol as a Major Storage Carbohydrate in the Coccolithophorid Alga Emiliania huxleyi. Toshihiro Obata, et al. Metabolites. 2013 Mar;3(1):168-184. PMC3901260, F3

Caption: Overview of the CO2 fixation pathway and predicted enzymes for mannitol metabolism in E. huxleyi. Regular and bold italic indicate metabolites and enzymes or metabolic pathways, respectively. Metabolites in red were detected in the current study. Other metabolites except for pyruvate and mannose are hardly detected by GC-MS analysis. The proteins showing significant homology to known enzymes are listed close to the enzyme name. Protein IDs are taken from JGI Emiliania huxleyi CCMP1516 main genome assembly v1.0. Solid and dashed arrows show single and multiple reactions, respectively. The reactions colored by red, blue and purple are related to manntiol biosynthesis, catabolism and both pathways, respectively. Ru5P, riburose-5-phosphate; RuBP, riburose bisphosphate; 3PGA, 3-phosphoglycerate; DPG, 1,3-diphosphoglycerate; GAP, glyceraldehyd-3-phosphate; DHAP, dihydroxyacetone phosphate; F16BP, fructose-1,6-bisphosphate; F6P, fructose-6-phosphate; Pyr, pyruvate; OAA, oxaloacetate; BCAA, branched chain amino acid; PYC, pyruvate carboxylase; PMI, phosphomannose isomerase; PMred, phosphomannose reductase; M1PDH, mannitol-1-phosphate dehydrogenase; M1Pase, mannose-1-phosphatate; MDH, mannitol dehydrogenase; Hxk, hexokinase.
